non-hemolytic enterotoxin A
KEGG ortholog K11033
Symbol: nheA

Pathways
  Quorum sensing (map02024)

Functional classification
  KEGG Orthology (KO) > Brite Hierarchies > Protein families: signaling and cellular processes > Bacterial toxins
  Bacterial toxins > Type II toxins: Membrane damaging toxins > Pore-forming toxins, Other

References
  Fagerlund A et al. Bacillus cereus Nhe is a pore-forming toxin with structural and functional properties similar to the ClyA (HlyE, SheA) family of haemolysins, able to induce osmotic lysis in epithelia. Microbiology 154:693-704 (2008) doi:10.1099/mic.0.2007/014134-0
  Zigha A et al. Anaerobic cells of Bacillus cereus F4430/73 respond to low oxidoreduction potential by metabolic readjustments and activation of enterotoxin expression. Arch Microbiol 185:222-33 (2006) doi:10.1007/s00203-006-0090-z
